Target: PGLS
Organism: Homo sapiens
Identifier: O95336
Protein name: 6-phosphogluconolactonase

Regulation collected from pathway and interaction resources:
- Binding partners, no direction known: EWSR1 [HPRD, SPIKE; PMID 16189514, 16713569]; MDFI [HPRD, InnateDB, SPIKE; PMID 16189514, 16713569]; PLSCR1 [HPRD, SPIKE; PMID 16189514, 16713569]

Intercellular roles and location: intracellular